MNXR169041: reaction in the MetaNetX namespace

Reaction: reduced [NADPH--hemoprotein reductase] (MNXM1090405) + 17beta-estradiol (MNXM733896) + O2 (MNXM735438) = oxidized [NADPH--hemoprotein reductase] (MNXM1090406) + 16beta,17beta-estriol (MNXM163130) + H2O (WATER)
Not balanced or not checked.

The same reaction in each source database:
- Rhea 47336: 17beta-estradiol + reduced [NADPH--hemoprotein reductase] + O2 = 16beta,17beta-estriol + oxidized [NADPH--hemoprotein reductase] + H2O + H(+)
